4,4'-diapolycopenedioate biosynthesis (MetaCyc pathway; reactions matched in BKMS-react)

1. 4,4'-diapolycopene + 4 reduced acceptor + 4 O2 = 4,4'-diapolycopenedial + 4 acceptor + 6 H2O
   enzyme: diapolycopene oxygenase (EC 1.14.99.44)
   note: natural substrates, generic, polymer
   ids: MetaCyc RXN-12223; BRENDA BR49608,BS416266
2. 2 (2E,6E)-farnesyl diphosphate = diphosphate + presqualene diphosphate
   enzyme: presqualene diphosphate synthase (EC 2.5.1.103); squalene synthase (EC 2.5.1.21) [Homo sapiens FDFT1; Mus musculus Fdft1; Saccharomyces cerevisiae S288C ERG9; Arabidopsis thaliana SQS1]; 4,4'-diapophytoene synthase (EC 2.5.1.96)
   note: first step of two-step reaction (R06223, R00702+R02872)   first step of two-step reaction (R07652, R00702+R09793); This reaction is catalyzed by the presqualene diphosphate synthase (SSL-1) enzyme of the green alga |FRAME: TAX-869301|. However, it is also a partial reaction catalyzed by two different enzymes - |FRAME:RXN-13162 "EC 2.5.1.21, squalene synthase"| and |FRAME: RXN-12321 "EC 2.5.1.96, 4,4'-diapophytoene synthase"|. The product, |FRAME: CPD-465|, is only fromed by the presqualene diphosphate synthase of |FRAME: TAX-38881|. In the other two cases, it is never released from the enzyme and is directly converted to the final product, squalene and 4,4'-diapophytoene, respectively.; natural substrates
   ids: KEGG R00702; MetaCyc RXN-12263; SABIO-RK 1080; BRENDA BR49808
3. 4,4'-diapolycopene-4,4'-dial + 2 H2O + 2 acceptor = 4,4'-diapolycopene-4,4'-dioate + 2 reduced acceptor
   enzyme: 4,4'-diapolycopenoate synthase (EC 1.2.99.10)
   note: natural substrates, generic, polymer
   ids: MetaCyc RXN-12225; BRENDA BR52235
4. 4,4'-diapolycopenedioate = 4,4'-diapolycopenedioate glycosyl diester
   enzyme: no enzyme assigned
   note: natural substrates, generic, polymer
   ids: MetaCyc RXN-12260
5. presqualene diphosphate = 15-cis-4,4'-diapophytoene + diphosphate
   enzyme: 4,4'-diapophytoene synthase (EC 2.5.1.96); no enzyme assigned
   note: Requires Mn2+. Typical of |FRAME: TAX-1280| and some other bacteria such as |FRAME: TAX-28063| sp.  This is one of two reactions catalyzed by the enzyme.; natural substrates
   ids: MetaCyc RXN-9301; BRENDA BR49809
6. 15-cis-4,4'-diapophytoene + FAD = all-trans-4,4'-diapophytofluene + FADH2
   enzyme: 4,4'-diapophytoene desaturase (4,4'-diapolycopene-forming) (EC 1.3.8.2); no enzyme assigned
   note: This is one of several successive reactions catalyzed by 4,4'-diapophytoene desaturase.; natural substrates
   ids: MetaCyc RXN-9303; BRENDA BR49746
7. all-trans-4,4'-diapophytofluene + FAD = all-trans-4,4'-diapo-zeta-carotene + FADH2
   enzyme: no enzyme assigned; 4,4'-diapophytoene desaturase (4,4'-diapolycopene-forming) (EC 1.3.8.2)
   note: natural substrates
   ids: MetaCyc RXN-9304; BRENDA BR49747
8. all-trans-4,4'-diapo-zeta-carotene + FAD = all-trans-4,4'-diaponeurosporene + FADH2
   enzyme: 4,4'-diapophytoene desaturase (4,4'-diapolycopene-forming) (EC 1.3.8.2); no enzyme assigned
   note: This is one of several successive reactions catalyzed by 4,4'-diapophytoene desaturase.; natural substrates
   ids: MetaCyc RXN-9305; SABIO-RK 13047; BRENDA BR49748
9. all-trans-4,4'-diaponeurosporene + FAD = all-trans-4,4'-diapolycopene + FADH2
   enzyme: no enzyme assigned; 4,4'-diapophytoene desaturase (4,4'-diapolycopene-forming) (EC 1.3.8.2)
   note: This is one of several successive reactions catalyzed by 4,4'-diapophytoene desaturase.; natural substrates, generic, polymer
   ids: MetaCyc RXN-12258; BRENDA BR49749
Gene names in square brackets are Swiss-Prot proteins with that EC number.